Tartrazine
Danio rerio, Comparative Toxicogenomics Database, MeSH D013645

Tartrazine results in decreased expression of mRNA:
- bcl2a, bdnf, cat, gstp1.1, mbpa, mfn2, sod1, syn2a (PMID 37741213)
- cry2, per2 (PMID 38830726)

Tartrazine results in increased expression of mRNA:
- baxa, fis1, il1b, nfkb2, opa1, tnfa, tp53 (PMID 37741213)

Tartrazine affects the expression of mRNA:
- nr4a2b, th (PMID 38830726)

Tartrazine results in increased expression of protein:
- ldha (PMID 37741213)

Effects on cell and tissue processes:
- Tartrazine results in increased acetylcholinesterase activity, in Embryo, Nonmammalian (PMID 37741213)
- Tartrazine affects developmental process, in Embryo, Nonmammalian (PMID 29130832)
- Tartrazine affects embryonic body morphogenesis, in Embryo, Nonmammalian, Tail (PMID 38830726)
- Tartrazine affects embryonic body morphogenesis, in Embryo, Nonmammalian, Spine (PMID 38830726)
- Tartrazine affects embryonic body morphogenesis, in Embryo, Nonmammalian, Yolk Sac (PMID 38830726)
- [Tartrazine affects embryonic body morphogenesis] which affects pigmentation, in Embryo, Nonmammalian (PMID 38830726)
- Tartrazine affects hatching, in Ovum, Embryo, Nonmammalian (PMID 31933405)
- Tartrazine results in decreased hatching, in Chorion (PMID 37741213)
- Tartrazine results in decreased heart contraction, in Embryo, Nonmammalian, Heart (PMID 38830726)
- Tartrazine results in increased negative regulation of catalase activity, in Embryo, Nonmammalian (PMID 37741213)
- Tartrazine results in increased negative regulation of embryonic development, in Embryo, Nonmammalian (PMID 37741213)
- Tartrazine results in increased negative regulation of glutathione biosynthetic process, in Embryo, Nonmammalian (PMID 37741213)
- Tartrazine results in increased negative regulation of heart rate, in Heart (PMID 31933405)
- Tartrazine results in increased negative regulation of locomotion, in Embryo, Nonmammalian (PMID 37741213)
- Tartrazine results in increased negative regulation of superoxide dismutase activity, in Embryo, Nonmammalian (PMID 37741213)
- Tartrazine results in increased positive regulation of apoptotic process, in Embryo, Nonmammalian (PMID 37741213)
- Tartrazine results in increased positive regulation of lipid catabolic process, in Embryo, Nonmammalian (PMID 37741213)
- Tartrazine results in increased positive regulation of nitric oxide biosynthetic process, in Embryo, Nonmammalian (PMID 37741213)
- Tartrazine results in increased positive regulation of reactive oxygen species biosynthetic process, in Embryo, Nonmammalian (PMID 37741213)
- Tartrazine results in decreased swimming behavior, in Embryo, Nonmammalian (PMID 38830726)
- Tartrazine results in decreased thigmotaxis, in Embryo, Nonmammalian (PMID 37741213)
